MNXR159265: 2-lysophosphatidylcholine O-acyl transferase (16:1(9Z)/16:1(9Z))

Reaction: 1-16:1(9Z)-2-lysophosphatidylcholine (MNXM1091650) + (9Z)-hexadecenoyl-CoA (MNXM1364251) = Phosphatidylcholine(16:1(9Z)/16:1(9Z)) (MNXM1093732) + CoA (MNXM727276)
Not balanced or not checked.
Compounds:
- 1-16:1(9Z)-2-lysophosphatidylcholine (MNXM1091650; biggM:1agpc161)
- (9Z)-hexadecenoyl-CoA (MNXM1364251; chebi:61540), C37H60N7O17P3S, charge -4, SMILES CCCCCC/C=C\CCCCCCCC(=O)SCCNC(=O)CCNC(=O)[C@H](O)C(C)(C)COP(=O)([O-])OP(=O)([O-])OC[C@H]1O[C@@H](N2C=NC3=C2N=CN=C3N)[C@H](O)[C@@H]1OP(=O)([O-])[O-]
- Phosphatidylcholine(16:1(9Z)/16:1(9Z)) (MNXM1093732; biggM:pc161)
- CoA (MNXM727276; chebi:57287), C21H32N7O16P3S, charge -4, SMILES CC(C)(COP(=O)([O-])OP(=O)([O-])OC[C@H]1O[C@@H](N2C=NC3=C2N=CN=C3N)[C@H](O)[C@@H]1OP(=O)([O-])[O-])[C@@H](O)C(=O)NCCC(=O)NCCS

The same reaction in each source database:
- BiGG LPCAT_HDE_HDE_sn2_c (2-lysophosphatidylcholine O-acyl transferase (16:1(9Z)/16:1(9Z))): Coenzyme A + Phosphatidylcholine(16:1(9Z)/16:1(9Z)) = Hexadecenoyl-CoA (n-C16:1CoA) + 1-16:1(9Z)-2-lysophosphatidylcholine
